Lipoteichoic acid biosynthesis in Streptococcus mutans serotype c (strain ATCC 700610 / UA159)

Class: Cell wall biogenesis

Member: D-alanine--D-alanyl carrier protein ligase, gene dltA (SMU_1691), UniProt Q53526, EC 6.2.1.54
  holo-[D-alanyl-carrier protein] + D-alanine + ATP = D-alanyl-[D-alanyl-carrier protein] + AMP + diphosphate [RHEA:55132]
  Location: Cytoplasm
  Function: Catalyzes the first step in the D-alanylation of lipoteichoic acid (LTA), the activation of D-alanine and its transfer onto the D-alanyl carrier protein (Dcp) DltC. In an ATP-dependent two-step reaction, forms a high energy D-alanyl-AMP intermediate, followed by transfer of the D-alanyl residue as a thiol ester to the phosphopantheinyl prosthetic group of the Dcp. D-alanylation of LTA plays an important role in modulating the properties of the cell wall in Gram-positive bacteria, influencing the net charge of the cell wall.
  Evidence for the pathway: by sequence model
Member: D-alanyl carrier protein, gene dltC (SMU_1689), UniProt O70055
  Location: Cytoplasm
  Function: Carrier protein involved in the D-alanylation of lipoteichoic acid (LTA). The loading of thioester-linked D-alanine onto DltC is catalyzed by D-alanine--D-alanyl carrier protein ligase DltA. The DltC-carried D-alanyl group is further transferred to cell membrane phosphatidylglycerol (PG) by forming an ester bond, probably catalyzed by DltD. D-alanylation of LTA plays an important role in modulating the properties of the cell wall in Gram-positive bacteria, influencing the net charge of the cell wall.
  Evidence for the pathway: by sequence model
